Curated chemical-gene interactions, Comparative Toxicogenomics Database
Organism: Mus musculus

Effects on cell and tissue processes:
- the compound results in decreased cellular metabolic process, in Neural Stem Cells (PMID 30808901)

Compound: maltol (MeSH C008316)
